Regulon: SO3494 regulon
Species: Shewanella sp MR-4
Database: RegPrecise 3
Biological process: Multidrug resistance
Regulator family: TetR
Regulator locus tag: Shewmr4_1072
Regulog: SO3494 - Shewanellaceae
Regulator type: Transcription factor
Regulation mode: repressor
Size: 3 genes in 2 operons
Method: comparative genomics reconstruction; positions are relative to the first gene's start codon

Regulated operons:
- SO3494. Sites: TAAATACCGACTGGTAAAAA at -289 (score 6); TTTGTACCGATAAGTATTTA at -216 (score 5.2). Genes: SO3494 (Shewmr4_1072): Transcriptional regulator, TetR family.
- mexE-mexF. Sites: TAAATACTTATCGGTACAAA at -166 (score 5.2); TTTTTACCAGTCGGTATTTA at -93 (score 6). Genes: mexE (Shewmr4_1073): RND multidrug efflux membrane fusion protein MexE; mexF (Shewmr4_1074): Acriflavin resistance protein.
